Organism: Homo sapiens

Regulation collected from pathway and interaction resources:
PICK1 (PRKCA-binding protein) activates [this gene product] [Lit-BM-17, SIGNOR; PMID 11802773]
PRKCA (Protein kinase C alpha type) acts on [this gene product] [HPRD, PhosphoSite, iPTMnet, phosphoELM; PMID 9223293]
Signalling regulators without a cited paper, each activates [this gene product]: CDKL3 [Wang]
AR (Androgen receptor) regulates transcription of [this gene product] [HTRIdb; PMID 20610535]
Phosphorylation at Ser541 by PRKCA [HPRD, KEA, PhosphoSite, phosphoELM; PMID 9223293]

Intercellular roles and location: intracellular

Target: BNC1
Identifier: Q01954
Protein name: Zinc finger protein basonuclin-1